Regulator: TP53 (tumor protein p53)
Organism: Homo sapiens
Source: CollecTRI2 (part 3 of 6)
Regulator class: DNA-binding transcription factor
Content: signed links from curated resources and from text mining of abstracts (ExTRI2); counts in brackets are statements of an increase or a decrease

Activated targets, continued:
- PRNP: ExTRI2, NTNU Curated (5 up, 0 down); PMID 19064990, 24339999, 19458243, 36514706
- PRODH: ExTRI2, TFactS, DoRothEA_A (31 up, 2 down); PMID 18794809, 25256710, 18279664, 22796327, 26330555, 27040799, 23861960, 34417893 and 14 more
- PRODH2: ExTRI2; PMID 23861960
- PROX1: ExTRI2, NTNU Curated (3 up, 0 down); PMID 22827438, 30636605
- PSENEN: ExTRI2, NTNU Curated (5 up, 0 down); PMID 19889971, 20160459, 22205087, 17276981
- PSME3 (proteasome activator subunit 3): ExTRI2, NTNU Curated (10 up, 3 down); PMID 24157709, 31596196, 24531141, 27902328, 33553768, 29611800, 32568029
- PTCH1: ExTRI2; PMID 26178348, 25296753
- PTCHD4 (patched domain containing 4): ExTRI2; PMID 25296753
- PTEN: ExTRI2, TRRUST, TFactS, NTNU Curated, DoRothEA_A (46 up, 13 down); PMID 17344317, 11545734, 12839924, 15843377, 22957312, 19079342, 19173293, 28814964 and 57 more
- PTGS1: ExTRI2; PMID 27650502
- PTGS2 (prostaglandin-endoperoxide synthase 2): ExTRI2, NTNU Curated (38 up, 24 down); PMID 11161397, 16682957, 10196169, 19217709, 23612655, 23907425, 16515599, 15707991 and 32 more
- PTHLH (parathyroid hormone like hormone): ExTRI2, GEREDB (5 up, 6 down); PMID 8537338, 8752179, 11132926, 8979269
- PTK6: ExTRI2; PMID 22989419
- PTP4A3: ExTRI2 (3 up, 1 down); PMID 18471976, 18471970, 21790231
- PTPN1: ExTRI2; PMID 15358195
- PTPN22: ExTRI2 (2 up, 0 down); PMID 10914555, 23453606
- PTPRCAP: ExTRI2; PMID 34503126
- PTS (6-pyruvoyltetrahydropterin synthase): ExTRI2; PMID 10919023
- PVT1: ExTRI2 (4 up, 1 down); PMID 22110125, 31677796, 33926464, 29242407
- PYCARD: ExTRI2, DoRothEA_A; PMID 16331272, 14730312, 16715133
- PYCR1: ExTRI2, GEREDB (2 up, 0 down); PMID 19654292, 18287100, 32213586, 34559102
- RAB11A: ExTRI2; PMID 33403789
- RAB27B: ExTRI2; PMID 16620919
- RAB42: ExTRI2; PMID 36671428
- RAB6C: ExTRI2 (4 up, 0 down); PMID 17426708, 18992151
- RAF1: ExTRI2; PMID 35205085, 29395869
- RAP2A: ExTRI2 (2 up, 0 down); PMID 25728512
- RAP2B: ExTRI2 (5 up, 0 down); PMID 23535297, 29029384, 25762091, 28423503, 27073477, 27012552
- RASSF3: ExTRI2; PMID 24295637
- RAX: ExTRI2; PMID 22214662
- RB1: ExTRI2, HTRI, TRRUST, TFactS, GEREDB, NTNU Curated, DoRothEA_A (13 up, 12 down); PMID 8119988, 1608930, 8720930, 8355507, 15618023, 11121443, 20614030, 17045206 and 20 more
- RBL2: ExTRI2 (6 up, 1 down); PMID 22761580, 20833636, 12386819, 15077166
- RBM24: ExTRI2; PMID 24356969
- RBM25: ExTRI2; PMID 30531834
- RBM38: ExTRI2 (3 up, 0 down); PMID 17050675, 29052531, 23836903, 20457941, 22027593
- RBM4: ExTRI2; PMID 36601864
- RBMS3: ExTRI2; PMID 33334821
- RBMX: GEREDB; PMID 17387044
- RBMXP1: ExTRI2 (2 up, 0 down); PMID 17387044
- RCHY1: ExTRI2, GEREDB, DoRothEA_A (13 up, 3 down); PMID 18997816, 24229711, 12654245, 28191284, 22673504, 24367557, 21791603, 16934800 and 11 more
- RECQL: ExTRI2 (3 up, 0 down); PMID 29100281
- REEP1 (receptor accessory protein 1): ExTRI2; PMID 30030520
- REEP2 (receptor accessory protein 2): ExTRI2; PMID 30030520
- RELB: ExTRI2; PMID 18087215
- REN: ExTRI2 (3 up, 1 down); PMID 10980124, 9525975
- RFPL1: ExTRI2; PMID 20725088
- RGCC: ExTRI2, GOA (7 up, 0 down); PMID 17146433, 35974102
- RGS14: ExTRI2; PMID 9223279
- RHOB: ExTRI2, TFactS; PMID 19890017, 11160903
- RHOC: ExTRI2; PMID 21079653, 31799197
- RIPK1: ExTRI2; PMID 24452144, 35812053, 25939952
- RND3: ExTRI2; PMID 33110215
- RNF123: ExTRI2; PMID 24229711
- RNF144A: ExTRI2 (2 up, 0 down); PMID 24979766
- RNF144B: ExTRI2, GEREDB, DoRothEA_A (2 up, 0 down); PMID 12853982, 16827804, 14720320, 29892060, 16427630
- RNF39: ExTRI2; PMID 22677378
- RPL11: ExTRI2 (2 up, 0 down); PMID 27517747, 21636549, 31022952, 23671674
- RPL12: ExTRI2; PMID 35691378
- RPL5: ExTRI2 (2 up, 0 down); PMID 27517747, 34032749, 31022952, 32108164
- RPN2: ExTRI2; PMID 28035352
- RPP14: ExTRI2 (3 up, 1 down); PMID 25827071, 10914734, 12091906, 19488782, 24014029, 22698986
- RPRM: ExTRI2, GEREDB (10 up, 2 down); PMID 11313928, 26835157, 29560115, 21810943, 31073223, 27992600, 31692031, 25954972 and 12 more
- RPS15A: ExTRI2; PMID 26847263
- RPS27: ExTRI2 (2 up, 1 down); PMID 21170087, 32085439, 17057733
- RPS27A: ExTRI2 (2 up, 0 down); PMID 25592822
- RPS27L: ExTRI2, DoRothEA_A (10 up, 0 down); PMID 31834974, 18056458, 17057733, 29396424, 30425236, 33051438, 21170087, 19438500 and 3 more
- RPS6KA1: ExTRI2; PMID 23599020
- RPS6KA4: ExTRI2; PMID 23599020
- RPSA: ExTRI2 (2 up, 0 down); PMID 12386810
- RRAD: ExTRI2 (6 up, 1 down); PMID 21221513, 18087215, 30391675, 30419821, 25114038
- RRM2B: ExTRI2, TRRUST, TFactS, NTNU Curated, DoRothEA_A (72 up, 7 down); PMID 10716435, 15856024, 10980602, 18474260, 16778101, 11719458, 19015526, 17671702 and 66 more
- RTN3 (reticulon 3): ExTRI2; PMID 33303565
- RUNX1: ExTRI2 (2 up, 0 down); PMID 22673192, 32251398, 23148227
- S100A1: ExTRI2 (2 up, 0 down); PMID 28068434
- S100A14: ExTRI2; PMID 19351828, 22451655
- S100A2: ExTRI2, NTNU Curated, DoRothEA_A (15 up, 0 down); PMID 18388131, 22747445, 24556685, 10094469, 18431400, 21394211, 11005251, 10094470 and 3 more
- S100A4: ExTRI2 (3 up, 1 down); PMID 15750621, 12782583, 18620780, 17785350, 32649952, 27049257
- S100A7: ExTRI2; PMID 25621169, 25622979
- S100A7A: ExTRI2; PMID 25621169
- SAA1: ExTRI2; PMID 32994688, 36377597
- SASH1: ExTRI2 (2 up, 0 down); PMID 27885802, 28382689
- SAT1: ExTRI2 (6 up, 0 down); PMID 15152939, 27698118, 33566220, 29800655, 36690321, 29777905, 12907638
- SAXO6: ExTRI2; PMID 17653667
- SCN3B: ExTRI2, DoRothEA_A (3 up, 0 down); PMID 15334053
- SCN9A: ExTRI2; PMID 29446526
- SCO2: ExTRI2, SIGNOR, GEREDB (14 up, 1 down); PMID 27692180, 16843260, 20729871, 23319048, 22248668, 17204863, 16814724, 21042727 and 17 more
- SEMA3B: ExTRI2, NTNU Curated (4 up, 0 down); PMID 11922394, 24402303
- SEMA3F: ExTRI2 (2 up, 0 down); PMID 17308083
- SEPHS1: ExTRI2; PMID 22542940, 16786570
- SERPINA6 (serpin family A member 6): ExTRI2; PMID 26358154
- SERPINB2: ExTRI2; PMID 28794016, 31308359
- SERPINB5 (serpin family B member 5): ExTRI2, TFactS, NTNU Curated, DoRothEA_A (38 up, 4 down); PMID 17204482, 10692390, 12011991, 19427667, 24228118, 36523976, 31861435, 18091325 and 27 more
- SERPINE1: ExTRI2, NTNU Curated, DoRothEA_A (55 up, 6 down); PMID 11470783, 20947822, 23063463, 23665346, 7479001, 34141473, 18469003, 22592924 and 43 more
- SERPINF1: ExTRI2; PMID 15856012
- SERTAD1: TFactS, DoRothEA_A; PMID 15843459
- SESN1: ExTRI2, TFactS, GEREDB, DoRothEA_A (13 up, 0 down); PMID 19226370, 28814964, 33883304, 31857853, 28927457, 22548738, 31806011, 24090840 and 17 more
- SESN2: ExTRI2, NTNU Curated, DoRothEA_A (33 up, 4 down); PMID 22605338, 28814964, 31842349, 26385560, 27861561, 31173218, 35527284, 25971460 and 37 more
- SESN3 (sestrin 3): ExTRI2; PMID 31591479
- SFN: ExTRI2, HTRI, TRRUST, DoRothEA_A (47 up, 1 down); PMID 17404570, 10101800, 22848285, 23687381, 22801474, 21135113, 9659898, 17672938 and 75 more
- SGK1: ExTRI2, NTNU Curated (8 up, 2 down); PMID 18430410, 19756449, 8647846, 9058378, 17982254, 24864229
- SH2D1A: ExTRI2, NTNU Curated, DoRothEA_A (4 up, 0 down); PMID 15378026
- SHBG: ExTRI2; PMID 26358154
- SHISA5: ExTRI2, GEREDB (8 up, 0 down); PMID 15116103, 18164684, 18677103, 17889823, 33482923
- SIAH1: ExTRI2, TRRUST, SIGNOR, GEREDB, DoRothEA_A (28 up, 3 down); PMID 20421190, 14985507, 20181957, 11852084, 17622616, 21057505, 10597311, 21466614 and 14 more
- SIAH1P1: ExTRI2 (2 up, 0 down); PMID 15326481
- SIAH2: ExTRI2 (2 up, 0 down); PMID 21306611, 24833526
- SIN3B: ExTRI2 (2 up, 0 down); PMID 26181367
- SIRT2: ExTRI2 (3 up, 0 down); PMID 27229617, 32831651
- SIRT6: ExTRI2 (2 up, 0 down); PMID 18242175, 25009184
- SIRT7: ExTRI2 (4 up, 0 down); PMID 35220863, 33169349, 23079745
- SIVA1: ExTRI2, TRRUST, TFactS, GEREDB, DoRothEA_A (15 up, 2 down); PMID 15105421, 19240372, 25813352, 17464332, 21345989, 12782583, 27709814, 22426980 and 2 more
- SLC16A3: ExTRI2; PMID 37497753, 35667517
- SLC19A2: ExTRI2, GEREDB, NTNU Curated (3 up, 0 down); PMID 11481326, 28878400
- SLC1A2: ExTRI2; PMID 37203180
- SLC1A3: ExTRI2; PMID 30122553
- SLC22A3: ExTRI2; PMID 33168399
- SLC22A5: ExTRI2; PMID 22374795
- SLC2A3: ExTRI2 (2 up, 1 down); PMID 18391940, 35501580, 36794620, 29869834
- SLC2A9: ExTRI2 (2 up, 0 down); PMID 24858040, 32850823
- SLC5A5: ExTRI2 (6 up, 4 down); PMID 28528452, 28957796, 24052075
- SLC7A3: ExTRI2 (2 up, 0 down); PMID 30865893
- SMAD2: ExTRI2, NTNU Curated (6 up, 0 down); PMID 23825360, 33070193
- SMARCD1: ExTRI2 (4 up, 1 down); PMID 31637714, 26542803, 33361197
- SMG1: ExTRI2; PMID 18836529
- SMIM10L2A: ExTRI2; PMID 25813522
- SMN1: ExTRI2; PMID 27683180
- SMPD2: ExTRI2; PMID 11313880
- SMPD3: ExTRI2, DoRothEA_A (5 up, 0 down); PMID 26512957
- SOCS1: ExTRI2 (6 up, 2 down); PMID 33476981, 24473562, 32032660, 22238073
- SOCS6: ExTRI2; PMID 33689885
- SOX11: ExTRI2; PMID 31296581
- SOX4: ExTRI2; PMID 38030167, 29760954
- SPATA18: ExTRI2 (12 up, 0 down); PMID 35018242, 21300779, 25691661, 30290054, 21264221, 28222492, 35269894, 22532927 and 5 more
- SPDYA: ExTRI2 (2 up, 0 down); PMID 19106603
- SPHK2: ExTRI2; PMID 17974990
- SPINK5: ExTRI2 (2 up, 0 down); PMID 29262881, 19914205
- SPINK7: ExTRI2 (2 up, 0 down); PMID 32681017
- SPP1 (secreted phosphoprotein 1): ExTRI2, TFactS, GEREDB (4 up, 0 down); PMID 11807984, 16567167, 22481206, 33393496, 22969940
- SQSTM1: ExTRI2; PMID 23696801
- SRC: ExTRI2 (2 up, 0 down); PMID 32789469, 34315513
- SRGN: NTNU Curated; PMID 9627114, 9927993
- ST18: ExTRI2 (3 up, 0 down); PMID 35396567
- STAG1: ExTRI2; PMID 15361841, 14720320
- STAMBP: ExTRI2; PMID 27885802, 26774381
- STAT1: ExTRI2, TRRUST, DoRothEA_A; PMID 12364590, 23708675
- STC1: ExTRI2 (5 up, 0 down); PMID 18652825, 17395153, 22493143, 22200953
- STEAP3: ExTRI2, GEREDB, DoRothEA_A (4 up, 1 down); PMID 19302216, 31806011, 12606722, 31692031, 20182617, 37298647, 16651434, 22420032 and 1 more
- STK11: ExTRI2 (8 up, 3 down); PMID 25042259, 23995788, 29475611, 28483946, 28071670, 24879590
- STRA6: ExTRI2 (2 up, 0 down); PMID 23449393
- STX6: ExTRI2; PMID 36612024, 18779328
- SUB1: ExTRI2 (4 up, 0 down); PMID 17555406, 19038270
- SULF2: ExTRI2, NTNU Curated; PMID 19190338, 33322916, 25961455, 17982676, 36195266
- SULT2A1: ExTRI2; PMID 28910492
- SUMO1: ExTRI2 (3 up, 0 down); PMID 21556614, 7949134
- SUSD6: ExTRI2; PMID 16288013, 29451718, 33914752
- SYK: ExTRI2, DoRothEA_A (5 up, 0 down); PMID 36889573, 29842899
- TAC1 (tachykinin precursor 1): ExTRI2 (2 up, 0 down); PMID 18760489, 16009534
- TACR2 (tachykinin receptor 2): ExTRI2 (2 up, 0 down); PMID 16009534
- TACSTD2: ExTRI2; PMID 32039532, 17982676, 37456256
- TAGLN: ExTRI2 (3 up, 0 down); PMID 31591355
- TAP1: ExTRI2, DoRothEA_A (5 up, 1 down); PMID 10618714, 32424282, 12857899
- TBX21: ExTRI2; PMID 36230517
- TBX3: ExTRI2; PMID 20702496, 34944094
- TCF21: ExTRI2; PMID 29608330, 35071232
- TDG: ExTRI2 (2 up, 0 down); PMID 23165212, 25945745
- TEP1: ExTRI2; PMID 28716051
- TFAM: ExTRI2 (2 up, 1 down); PMID 27732955, 37439436, 24801417
- TFAP2C: ExTRI2; PMID 16636674
- TFPT: ExTRI2; PMID 17041757
- TGFA: ExTRI2, TFactS, DoRothEA_A (5 up, 0 down); PMID 7651386, 9206035, 26081755
- TGFB2: ExTRI2; PMID 17039268
- TGFBR2: ExTRI2, NTNU Curated (2 up, 0 down); PMID 19351843
- TGM2: ExTRI2; PMID 26956429, 28002389
- TH: GEREDB; PMID 16133124
- THBS1: ExTRI2, TRRUST, SIGNOR, GEREDB, DoRothEA_A (39 up, 9 down); PMID 10029407, 10101800, 19826414, 12719977, 9849855, 10719731, 16406676, 7521539 and 36 more
- THRA: ExTRI2, GEREDB (2 up, 0 down); PMID 8393159
- TIGAR: ExTRI2, SIGNOR, GEREDB (59 up, 5 down); PMID 27803158, 20961644, 20729871, 26691054, 32946259, 30892598, 30284488, 26675982 and 83 more
- TIMM23: ExTRI2 (2 up, 0 down); PMID 29352272
- TIMP1: ExTRI2; PMID 33239893
- TINCR: ExTRI2; PMID 36899004, 31233763
- TJP1: ExTRI2; PMID 29729649, 31534052
- TJP2: ExTRI2; PMID 31534052
- TK2: ExTRI2; PMID 23205301
- TLR3: ExTRI2, NTNU Curated (15 up, 2 down); PMID 18779317, 21994612, 22978174, 20367642, 37421775, 22673234, 26979086, 27533082 and 1 more
- TLR8 (toll like receptor 8): ExTRI2, TFactS; PMID 31430261
- TLR9: ExTRI2 (5 up, 1 down); PMID 28724760, 22673234, 26339055
- TMEFF1: ExTRI2; PMID 30697076, 34475991
- TMSB10: ExTRI2; PMID 12907638
- TNF: ExTRI2, GEREDB (10 up, 7 down); PMID 20557878, 21663590, 21319196, 7651386, 14761612, 34439098, 11132130, 29702446 and 13 more
- TNFAIP6: ExTRI2; PMID 11133809
- TNFAIP8: ExTRI2 (3 up, 0 down); PMID 27341992, 32514245, 27834950
- TNFRSF10A: ExTRI2, HTRI, TRRUST, TFactS, DoRothEA_A (20 up, 4 down); PMID 15289308, 11313989, 27721019, 11382926, 18645026, 19577358, 33839168, 27752089 and 7 more
- TNFRSF10B: ExTRI2, TRRUST, TFactS, SIGNOR, DoRothEA_A (129 up, 11 down); PMID 10101800, 11313989, 11756185, 10810622, 19351839, 14585074, 15964798, 21114963 and 123 more
- TNFRSF10C: ExTRI2, GEREDB, NTNU Curated, DoRothEA_A (11 up, 3 down); PMID 11495702, 14623878, 10435597, 18345033, 10942251, 10933923
- TNFRSF10D: ExTRI2, HTRI, DoRothEA_A (5 up, 0 down); PMID 16230375, 11464279, 10942251, 10933923, 26015807, 28962588, 20018172
- TNFRSF14: ExTRI2 (3 up, 0 down); PMID 24922007, 11498783, 36005560, 28562336
- TNFRSF19: ExTRI2 (2 up, 0 down); PMID 31126313
- TNFRSF1A: ExTRI2, GEREDB (2 up, 0 down); PMID 11314015, 19543321, 9840918
- TNFRSF1B: ExTRI2; PMID 14614330
- TNFSF10: ExTRI2, NTNU Curated (10 up, 3 down); PMID 14623878, 19106633, 28814964, 37602328, 28927457, 17172650, 32368398, 21713362 and 9 more
- TNNI3: ExTRI2; PMID 31707831
- TOMM20 (translocase of outer mitochondrial membrane 20): ExTRI2 (3 up, 0 down); PMID 29352272, 32823793
- TOPORS: ExTRI2; PMID 19473992, 14516784, 23736031
- TP53: HTRI, TRRUST, TFactS, NTNU Curated (2 up, 0 down); PMID 15908423, 22532570, 11032029, 16990849, 8051093
- TP53AIP1: ExTRI2, TFactS, DoRothEA_A (23 up, 4 down); PMID 16827804, 14623946, 12527938, 20160496, 19644890, 18585004, 29359367, 12019168 and 26 more
- TP53BP2: ExTRI2 (7 up, 4 down); PMID 11027272, 15592436, 22719951, 24312201, 25534115, 20559540, 22552744, 28392757 and 4 more
- TP53I11: ExTRI2, NTNU Curated (4 up, 0 down); PMID 10321740, 33603857, 30376610, 19096915, 15225615, 30241046, 12883691
- TP53I13: ExTRI2 (4 up, 0 down); PMID 14767535, 36275718
- TP53I3: ExTRI2, TRRUST, TFactS, NTNU Curated, DoRothEA_A (67 up, 2 down); PMID 10101800, 14695213, 12851404, 10321740, 15192123, 16439685, 25256710, 21261644 and 65 more
- TP53INP1: ExTRI2, TFactS, DoRothEA_A (16 up, 1 down); PMID 22730212, 23717325, 26531836, 22548738, 26712693, 21965303, 37478845, 11511362 and 18 more
- TP53TG1: ExTRI2 (4 up, 1 down); PMID 34564314, 29588850, 9713990, 27821766, 32020607
- TP53TG3: ExTRI2, GEREDB (2 up, 0 down); PMID 20736252, 10534768
- TP53TG5: ExTRI2, TFactS, DoRothEA_A (3 up, 0 down); PMID 10719363
- TP63: ExTRI2, TFactS, DoRothEA_A (14 up, 12 down); PMID 11238924, 28511869, 22548738, 17029809, 26540407, 33603167, 22855598, 9405685 and 32 more
- TP73: ExTRI2, TRRUST, TFactS, DoRothEA_A (38 up, 30 down); PMID 11238924, 16990849, 21394211, 22952705, 12101410, 31852961, 12944917, 11314010 and 80 more
- TPO: ExTRI2 (2 up, 0 down); PMID 8631011
- TRADD: ExTRI2; PMID 11420694
- TRAF4: ExTRI2, TFactS, GEREDB (2 up, 0 down); PMID 16969126, 12788948, 18087216, 35054492
- TRBC1: ExTRI2; PMID 10365913
- TRBV20OR9-2: ExTRI2 (2 up, 0 down); PMID 10365913, 8752146
- TREM2: ExTRI2 (5 up, 0 down); PMID 29842899, 34681730
- TRIAP1: ExTRI2, TFactS, GEREDB, DoRothEA_A (5 up, 0 down); PMID 15735003, 35955492, 16288013, 27428374, 31316614, 32096592, 33488796, 35054492
- TRIM21 (tripartite motif containing 21): ExTRI2; PMID 36371565
- TRIM22: ExTRI2, TRRUST, TFactS, GEREDB, NTNU Curated, DoRothEA_A (12 up, 1 down); PMID 15064739, 24183724, 17257675, 22509910, 7161774, 17970695, 29762880, 38199981 and 6 more
- TRIM24: ExTRI2; PMID 24820418
- TRIM25: ExTRI2; PMID 27545325
- TRIM3: ExTRI2, NTNU Curated; PMID 20543135
- TRIM63 (tripartite motif containing 63): ExTRI2; PMID 26919175
- TRIM8: ExTRI2, NTNU Curated (3 up, 0 down); PMID 22262183, 31781486
- TRIM9: ExTRI2; PMID 23482763
- TRIP10 (thyroid hormone receptor interactor 10): ExTRI2; PMID 34570775
- TRIP12: ExTRI2; PMID 20699639
- TRPC6: ExTRI2; PMID 23976973
- TSC2: ExTRI2, DoRothEA_A (4 up, 1 down); PMID 26385560, 26391395, 20182617, 32771207
- TSPYL5: ExTRI2; PMID 21170034
- TTC5: ExTRI2; PMID 24091941
- TTR: ExTRI2; PMID 11479223
- TUBA1B: ExTRI2; PMID 20049856
- TUG1: ExTRI2 (4 up, 0 down); PMID 24853421, 37864286, 24583225, 38019256, 27974506
- TXK: ExTRI2; PMID 12628922
- TXN: ExTRI2 (2 up, 0 down); PMID 29755668, 11705859
- TXNL1: ExTRI2; PMID 26605532
- TYR: ExTRI2, GEREDB, NTNU Curated (7 up, 7 down); PMID 8857671, 11851885, 10640990, 26865999, 37032347, 21196432, 18177348, 19098008 and 2 more
- TYROBP: ExTRI2 (2 up, 0 down); PMID 29842899
- TYRP1: ExTRI2, TFactS, DoRothEA_A (4 up, 0 down); PMID 10640990
- UBE2L6: ExTRI2 (2 up, 0 down); PMID 27545325
- UBE3C: ExTRI2; PMID 33083020
- UCHL5: ExTRI2 (2 up, 0 down); PMID 35971329, 31666925
- UGT2B15: ExTRI2; PMID 35626664
- UGT2B7: ExTRI2, NTNU Curated (7 up, 0 down); PMID 24682467, 25713207
- ULBP1: ExTRI2 (2 up, 0 down); PMID 35597298, 28197392, 21764762
- ULBP2: ExTRI2, NTNU Curated (5 up, 1 down); PMID 21941086, 22102694, 21764762
- ULK2 (unc-51 like autophagy activating kinase 2): ExTRI2 (2 up, 0 down); PMID 21475306
- UNC5A: ExTRI2, GEREDB; PMID 20372800, 24737586
- UNC5B (unc-5 netrin receptor B): ExTRI2, GEREDB (2 up, 0 down); PMID 15818407, 14720320, 25401416, 34470826
- UNC5D: ExTRI2, GEREDB (5 up, 0 down); PMID 18402767, 24691657, 23778138
- USP14: ExTRI2; PMID 35971329
- USP2: ExTRI2; PMID 27351221
- USP28: ExTRI2 (2 up, 1 down); PMID 37095494, 28188027, 27371829, 31604991, 37259613
- USP5: ExTRI2; PMID 29512757, 19098288
- UTRN: ExTRI2; PMID 28330939, 31744518
- VCAN: ExTRI2, TRRUST, TFactS, SIGNOR, DoRothEA_A (8 up, 0 down); PMID 12438652, 16007576, 16316342
- VDR: ExTRI2, GEREDB, DoRothEA_A (5 up, 0 down); PMID 16462763, 16651407, 26712693, 17716971, 25804799, 20473904, 22521434
- VGLL3: ExTRI2; PMID 32803756
- VIM: ExTRI2 (5 up, 4 down); PMID 28240316, 23670255, 23404342, 25446094, 28631571, 34495397, 32986721, 33673439 and 6 more
- WDFY3: ExTRI2; PMID 27847434
- WEE1 (WEE1 G2 checkpoint kinase): ExTRI2, NTNU Curated (2 up, 2 down); PMID 24336073, 18820127, 29257266, 37296592
- WHAMM: ExTRI2; PMID 33872315
- WNT1: ExTRI2; PMID 22421157
- WNT3: ExTRI2 (2 up, 0 down); PMID 34158418, 22421157
- WNT4: ExTRI2; PMID 35673578, 16343436
- WNT7B: ExTRI2; PMID 18177422
- WT1: ExTRI2, GEREDB (4 up, 0 down); PMID 12444079, 9719458, 17886559, 17206472
- WWP1: ExTRI2 (2 up, 1 down); PMID 16924229, 18806757, 28426804
- XCL1: ExTRI2 (3 up, 0 down); PMID 31953984
- XPA: ExTRI2; PMID 26447614
- XPC: ExTRI2, TRRUST, TFactS, DoRothEA_A (12 up, 1 down); PMID 12771027, 12967652, 15927209, 16357511, 22336944, 37142657, 22056305, 18089819 and 14 more
- XRCC5: ExTRI2, GEREDB (6 up, 0 down); PMID 14729967, 37142657, 12475992, 11937624, 9636207, 17214517
- XRCC6: ExTRI2 (2 up, 0 down); PMID 10692474
- YPEL3 (yippee like 3): ExTRI2, NTNU Curated (5 up, 0 down); PMID 20388804, 37779582, 21196260, 33333786, 21267786
- ZBTB33: ExTRI2; PMID 31296660
- ZBTB49: ExTRI2; PMID 25245946
- ZDHHC1: ExTRI2; PMID 34282274, 33108395
- ZFAS1 (ZNFX1 antisense RNA 1): ExTRI2; PMID 33725330, 26506418
- ZFP36 (ZFP36 zinc finger CCCH-type): ExTRI2 (3 up, 0 down); PMID 23595149, 26956973
- ZFP36L2: ExTRI2 (2 up, 0 down); PMID 17172869
- ZHX2: ExTRI2 (2 up, 1 down); PMID 32492656, 17126425, 29852310
- ZMAT3: ExTRI2, GEREDB, DoRothEA_A (14 up, 1 down); PMID 11972337, 18519039, 15138600, 17234339, 16439685, 24469038, 26672765, 22548738 and 20 more
- ZNF148: ExTRI2 (2 up, 0 down); PMID 12840224, 16827139
- ZNF334: ExTRI2; PMID 35534462
- ZNF365: ExTRI2, SIGNOR (2 up, 0 down); PMID 23776040
- ZNF385A (zinc finger protein 385A): ExTRI2 (3 up, 0 down); PMID 21402775, 16382142, 18418387, 20199145, 22212482
- ZNF763: ExTRI2; PMID 12170778

Repressed targets (948):
- GYS2: ExTRI2 (0 up, 2 down); PMID 32987529, 30584071
- SMAD3: ExTRI2, TRRUST (1 up, 3 down); PMID 21900401, 32181328, 36468256, 33070193, 23741479, 21898503, 35119145
- ELF4: ExTRI2, TRRUST, TFactS, DoRothEA_A (0 up, 7 down); PMID 20805247, 25081543
- KLC2: ExTRI2; PMID 37055376
- BLM: ExTRI2 (1 up, 1 down); PMID 23670255, 15674334, 12080066, 11399766
- RUNX3: ExTRI2; PMID 19808967
- ST6GALNAC1: ExTRI2; PMID 33792183
- LAMP3: ExTRI2 (1 up, 1 down); PMID 17982676, 37603525, 25401416
- HOXB5: ExTRI2; PMID 34440097
- TTYH1: ExTRI2; PMID 34729116
- RNF187: ExTRI2 (1 up, 1 down); PMID 35165289
- TNFRSF12A: ExTRI2; PMID 22374402
- HJURP: ExTRI2 (0 up, 2 down); PMID 28356341
- CDK8: ExTRI2 (1 up, 1 down); PMID 26452386, 24010301
- NAA40: ExTRI2 (0 up, 2 down); PMID 34150665
- MVD: ExTRI2; PMID 35805027
- MSLN: ExTRI2; PMID 23034174
- EIF5A: ExTRI2 (1 up, 1 down); PMID 17372198, 19439228
- E2F1: ExTRI2, TRRUST, GEREDB, NTNU Curated, DoRothEA_A (14 up, 24 down); PMID 8557038, 11795482, 17210690, 22802528, 19035040, 34799723, 22431589, 32473528 and 31 more
- E2F8: ExTRI2; PMID 35088582
- HES1: ExTRI2 (1 up, 1 down); PMID 19228774, 14991602, 37406788
- SOX9: ExTRI2 (1 up, 1 down); PMID 28709868, 36816942, 23518503, 32521267, 30572738
- KIT: ExTRI2, GEREDB (0 up, 3 down); PMID 19958353, 24009080, 35965531, 24120139
- STAT3: ExTRI2, TRRUST, TFactS, DoRothEA_A (10 up, 15 down); PMID 11809683, 19825993, 28435028, 32392911, 32395071, 12082540, 29518696, 30124118 and 13 more
- UCP2: ExTRI2 (1 up, 1 down); PMID 33668399
- SPARC: ExTRI2; PMID 24862407
- VRK2: ExTRI2 (0 up, 2 down); PMID 18612383
- MAPK8IP2: ExTRI2; PMID 36357836
- SETDB1: ExTRI2, NTNU Curated (1 up, 9 down); PMID 24565839, 37369845, 30054425
- USP22: ExTRI2 (0 up, 4 down); PMID 31776228, 36333288
- MMP10: ExTRI2; PMID 15899818
- MSH6: ExTRI2; PMID 15970707, 18355840
- PLAC8: ExTRI2; PMID 30041188, 16170375
- BSG: ExTRI2 (0 up, 5 down); PMID 19597352, 34799723
- RBBP8 (RB binding protein 8, endonuclease): ExTRI2; PMID 25308476
- TRPM4: ExTRI2 (0 up, 5 down); PMID 35500522
- FOXP1: ExTRI2 (0 up, 2 down); PMID 30111844
- NTRK1: ExTRI2, GEREDB (1 up, 3 down); PMID 16729028, 21109931, 16619032, 30594749, 23948750, 19749791
- CALB2: ExTRI2; PMID 21629658
- IL1RN: ExTRI2 (1 up, 1 down); PMID 24998848
- KDM1A: ExTRI2; PMID 35000672
- MAD2L2: ExTRI2; PMID 37002708
- ZNF420: ExTRI2 (0 up, 2 down); PMID 25961932
- VHL: ExTRI2; PMID 18815219, 29330617, 12490973, 31289209
- NNMT: ExTRI2; PMID 33363573
- DDT: ExTRI2; PMID 29368299
- NR0B2: ExTRI2 (0 up, 3 down); PMID 19749791, 22737255, 22575647
- PLK4: ExTRI2, NTNU Curated (0 up, 16 down); PMID 15967108, 23653187, 24071582, 26384566, 37738460, 16652354, 37760631
- NEU1 (neuraminidase 1): ExTRI2 (2 up, 2 down); PMID 33123278
- PCK1: ExTRI2 (1 up, 3 down); PMID 25009184, 34417460
- PRKCE (protein kinase C epsilon): ExTRI2; PMID 22773829
- ERBB2: ExTRI2, TFactS, NTNU Curated (11 up, 14 down); PMID 21556644, 24026986, 29970031, 33416166, 15545967, 17146442, 10846549, 18409049 and 12 more
- PTGDS: GEREDB; PMID 17675519
- CDH5 (cadherin 5): ExTRI2; PMID 34168122, 30647492
- HEYL: ExTRI2; PMID 25179429
- FAM111B: ExTRI2 (0 up, 2 down); PMID 31114230, 37487252
- THBD (thrombomodulin): ExTRI2, NTNU Curated (1 up, 4 down); PMID 20947822, 23844043
- IFI27: ExTRI2 (1 up, 1 down); PMID 36425530, 26034977, 21103079
- INHBB: ExTRI2; PMID 17310850
- FBXW9 (F-box and WD repeat domain containing 9): ExTRI2; PMID 36982338
- WRN: ExTRI2, TRRUST, TFactS, DoRothEA_A (0 up, 6 down); PMID 11427532, 24747221, 9774636, 15674334, 12080066, 19151587
- RAD51: ExTRI2, TFactS, NTNU Curated, DoRothEA_A (8 up, 24 down); PMID 16398215, 20802511, 30064446, 16322760, 18381438, 22174876, 16721049, 19942681 and 16 more
- SLC16A1: ExTRI2, NTNU Curated (0 up, 6 down); PMID 22184616, 19372582
- NFKB1: ExTRI2, TRRUST; PMID 15988033, 12002526, 22192357, 23838170
- CP: ExTRI2; PMID 20525364
- FNBP1: ExTRI2 (0 up, 3 down); PMID 35134126
- AKT1S1: ExTRI2; PMID 27178817
- SLC52A1: ExTRI2 (1 up, 1 down); PMID 34524871, 27545311
- ATF2: ExTRI2; PMID 35641966
- UBD: ExTRI2, NTNU Curated (0 up, 4 down); PMID 16501612, 34700376
- TTYH3: ExTRI2; PMID 34729116
- ZEB1-AS1: ExTRI2; PMID 30121551
- IMPA1: ExTRI2; PMID 9766533
- CERS2: ExTRI2; PMID 30059758
- MMP1: ExTRI2, TRRUST, GEREDB, NTNU Curated (4 up, 23 down); PMID 15108353, 18557930, 11850838, 10206959, 21056989, 32161303, 35444805, 19407340 and 5 more
- MAPT: ExTRI2 (1 up, 1 down); PMID 32139291, 22374402, 37730697
- EZH2 (enhancer of zeste 2 polycomb repressive complex 2 subunit): ExTRI2, TRRUST, TFactS, GEREDB, DoRothEA_A (6 up, 19 down); PMID 15208672, 21165554, 26587974, 26657505, 31991488, 24122997, 25255445, 35059393 and 7 more
- AKT2: ExTRI2 (1 up, 1 down); PMID 16894566, 21354697, 31190874, 30651843, 28229968
- CDH2: ExTRI2 (3 up, 3 down); PMID 23404342, 25446094, 30968154, 31439892, 33673439, 16705170, 25625376
- TK1: ExTRI2 (0 up, 2 down); PMID 11221843, 20554529, 15093811, 11776985
- NKX3-1: ExTRI2, TRRUST, GEREDB (0 up, 7 down); PMID 17202838
- MSH3: ExTRI2 (1 up, 3 down); PMID 22343000, 18355840
- PTP4A1: ExTRI2; PMID 31834974, 35137928, 18997816
- LRBA: ExTRI2, SIGNOR (0 up, 4 down); PMID 15064745
- HELLS (helicase, lymphoid specific): ExTRI2 (0 up, 5 down); PMID 35053620
- IFITM2 (interferon induced transmembrane protein 2): ExTRI2 (0 up, 2 down); PMID 29904383, 19544527
- MOS: ExTRI2; PMID 16401344
- SLC2A1: ExTRI2, TRRUST, SIGNOR, GEREDB, NTNU Curated, DoRothEA_A (2 up, 19 down); PMID 22483234, 27692180, 15059920, 20729871, 21862591, 21394211, 32242617, 28547957 and 4 more
- LHX2: ExTRI2; PMID 33262834
- BIRC5 (baculoviral IAP repeat containing 5): ExTRI2, HTRI, TRRUST, TFactS, SIGNOR, NTNU Curated, DoRothEA_A (2 up, 29 down); PMID 17699779, 17124180, 19067706, 11965534, 11714700, 15087401, 15377848, 18698017 and 20 more
- YAP1: ExTRI2 (2 up, 6 down); PMID 23760493, 33611811, 35615117, 31678253, 35121738, 26081755, 31448276, 35456040 and 2 more
- WDFY2: ExTRI2; PMID 31789342
- BAG1: ExTRI2, GEREDB (1 up, 5 down); PMID 10467399, 15031599, 34234849, 9582267, 15026618
- GLI3: ExTRI2; PMID 23176625
- RUNX2: ExTRI2 (1 up, 2 down); PMID 23720736, 28671946, 23934584
